L-lysine biosynthesis via DAP pathway in Pseudomonas syringae pv. syringae

Class: Amino-acid biosynthesis

Sub-pathway: LL-2,6-diaminopimelate from (S)-tetrahydrodipicolinate (succinylase route)
Step 3 of 3: Succinyl-diaminopimelate desuccinylase, gene dapE, UniProt Q6VE94, EC 3.5.1.18
  N-succinyl-(2S,6S)-2,6-diaminopimelate + H2O = (2S,6S)-2,6-diaminopimelate + succinate [RHEA:22608]
  Cofactors: Zn(2+), Co(2+)
  Function: Catalyzes the hydrolysis of N-succinyl-L,L-diaminopimelic acid (SDAP), forming succinate and LL-2,6-diaminopimelate (DAP), an intermediate involved in the bacterial biosynthesis of lysine and meso-diaminopimelic acid, an essential component of bacterial cell walls.
  Evidence for the pathway: by sequence model
